MNXR197546: lipopolysaccharide heptosyltransferase III

Reaction: ADP-L-glycero-beta-D-manno-heptose + glucosyl-(heptosyl)2-Kdo2-lipid A-phosphate = glucosyl-(heptosyl)3-Kdo2-lipid A-phosphate (E. coli) + H(+) + ADP
Mass and charge balanced.
Compounds:
- ADP-L-glycero-beta-D-manno-heptose (MNXM1108522; chebi:61506), C17H25N5O16P2, charge -2, SMILES NC1=C2N=CN([C@@H]3O[C@H](COP(=O)([O-])OP(=O)([O-])O[C@@H]4O[C@H]([C@@H](O)CO)[C@@H](O)[C@H](O)[C@@H]4O)[C@@H](O)[C@H]3O)C2=NC=N1
- glucosyl-(heptosyl)2-Kdo2-lipid A-phosphate (MNXM1372556; metacycM:CPD0-933), C130H229N2O59P3, charge -8, SMILES CCCCCCCCCCCCCC(=O)O[C@H](CCCCCCCCCCC)CC(=O)O[C@@H]1[C@@H](NC(=O)C[C@@H](CCCCCCCCCCC)OC(=O)CCCCCCCCCCC)[C@H](OC[C@H]2O[C@H](OP(=O)([O-])[O-])[C@H](NC(=O)C[C@H](O)CCCCCCCCCCC)[C@@H](OC(=O)C[C@H](O)CCCCCCCCCCC)[C@@H]2O)O[C@H](CO[C@]2(C(=O)[O-])C[C@@H](O[C@]3(C(=O)[O-])C[C@@H](O)[C@@H](O)[C@@H]([C@H](O)CO)O3)[C@@H](O[C@H]3O[C@H]([C@@H](O)CO)[C@@H](OP(=O)([O-])[O-])[C@H](O[C@H]4O[C@H]([C@H](O)CO)[C@@H](O)[C@H](O[C@H]5O[C@H](CO)[C@@H](O)[C@H](O)[C@H]5O)[C@@H]4O)[C@@H]3O)[C@@H]([C@H](O)CO)O2)[C@H]1OP(=O)([O-])[O-]
- glucosyl-(heptosyl)3-Kdo2-lipid A-phosphate (E. coli) (MNXM1372560; metacycM:CPD0-934), C137H241N2O65P3, charge -8, SMILES CCCCCCCCCCCCCC(=O)O[C@H](CCCCCCCCCCC)CC(=O)O[C@@H]1[C@@H](NC(=O)C[C@@H](CCCCCCCCCCC)OC(=O)CCCCCCCCCCC)[C@H](OC[C@H]2O[C@H](OP(=O)([O-])[O-])[C@H](NC(=O)C[C@H](O)CCCCCCCCCCC)[C@@H](OC(=O)C[C@H](O)CCCCCCCCCCC)[C@@H]2O)O[C@H](CO[C@]2(C(=O)[O-])C[C@@H](O[C@]3(C(=O)[O-])C[C@@H](O)[C@@H](O)[C@@H]([C@H](O)CO)O3)[C@@H](O[C@H]3O[C@H]([C@@H](O)CO)[C@@H](OP(=O)([O-])[O-])[C@H](O[C@H]4O[C@H]([C@H](O)CO[C@H]5O[C@H]([C@@H](O)CO)[C@@H](O)[C@H](O)[C@@H]5O)[C@@H](O)[C@H](O[C@H]5O[C@H](CO)[C@@H](O)[C@H](O)[C@H]5O)[C@@H]4O)[C@@H]3O)[C@@H]([C@H](O)CO)O2)[C@H]1OP(=O)([O-])[O-]
- H(+) (MNXM1; mnx:PROTON), H, charge 1, SMILES [H+]
- ADP (MNXM40333; chebi:456216), C10H12N5O10P2, charge -3, SMILES NC1=NC=NC2=C1N=CN2[C@@H]1O[C@H](COP(=O)([O-])OP(=O)([O-])[O-])[C@@H](O)[C@H]1O
EC numbers: 2.4.99.25 (lipopolysaccharide heptosyltransferase III)

The same reaction in each source database:
- MetaCyc RXN0-5122: ADP-L-glycero-beta-D-manno-heptose + glucosyl-(heptosyl)2-Kdo2-lipid A-phosphate => glucosyl-(heptosyl)3-Kdo2-lipid A-phosphate (E. coli) + ADP + H+
